Possible Homo sapiens genes, matched automatically to the figure's text: XBP1, ATF6, ATF4, MT-CO2, ATG7, ATG3, ATG5, ATG10

Caption: UPR-mediated regulation of autophagy during ER stress. During ER stress, the three UPR branches regulate autophagy in distinct ways. The IRE1 pathway is required for uncontrolled autophagy under ER stress; an IRE1α–ROS positive-feedback loop can sustain high autophagy levels, leading to mitochondrial damage, whereas inhibiting ROS generation suppresses aberrant autophagy and apoptosis. Both PERK and ATF6 can activate autophagy. Under prolonged stress, p62 cooperates with ER-stress signaling and the transcription factors ATF4 and CHOP to activate a set of autophagy genes (Atg3, Atg5, Atg7, Atg10, LC3B), thereby promoting cell survival. The ER stress–eIF2α/ATF4 pathway can also induce autophagy and injury via upregulation of COX2. In addition, the PERK–ATF4 axis mediates ferritinophagy-dependent ferroptosis; inhibition of this pathway or blockade of autophagy significantly attenuates tubular cell injury
Paper: Oxidative stress and endoplasmic reticulum stress in acute kidney injury: mechanistic crosstalk and therapeutic modulation. Xiaoqi Xu, et al. Front Med (Lausanne). 2026 May 01;13(NA). PMC13175873, F3
Pathway figure: UPR-mediated regulation of autophagy during ER stress
